Candidate Homo sapiens genes, from OCR of the figure and alias matching: IL6, STAT3, TNF

Caption: Activation and negative regulation of NF-κB and STAT3. (A) Activation of NF-κB in response to the stimulation of TNFR1, IL-1R, or TLRs. A20 is induced by NF-κB in the TNFR1, IL-1R, or TLRs pathways, functioning as a negative feedback loop. (B) Activation and negative regulation of the STAT3 signaling pathway. The activation of STAT3 is mediated in response to cell surface receptor (growth factor or cytokine receptors) stimulation that leads to the recruitment and activation of the JAK family of kinases, which, in turn, phosphorylate STAT3. Phosphorylated STAT3 dimerize and translocate to the nucleus, where they directly regulate gene expression. This activation loop can be turned off by PIAS and SOCS proteins.
Paper: Lymphotropic Viruses: Chronic Inflammation and Induction of Cancers. Edward W. Harhaj, et al. Biology (Basel). 2020 Nov;9(11):390. PMC7697807, F1
Pathway figure: Activation and negative regulation of NFKB and STAT3
